DNA Hypomethylation May Contribute to Metabolic Recovery of Frozen Wood Frog Brains
DNA Hypomethylation May Contribute to Metabolic Recovery of Frozen Wood Frog Brains. Tighe Bloskie, et al. Epigenomes. 2022 Sep;6(3):17. PMC9326605, F1

CpG islands exist ubiquitously throughout the genome, often upstream of gene promoter elements. Methylation of CpG islands is typically associated with repression of downstream gene transcription. Cytosine residues in these CpG islands are often methylated by DNMT3A/3L and DNMT3B/3L complexes, whereas DNMT1 functions mainly to maintain 5-mC of hemi-methylated DNA during replication. DNMTs require the universal methyl donor SAM. DNA demethylation requires the coordinated action of TET enzymes with TDG and the base excision repair pathway, generating 5-hydroxymethylcytosine, (5-hmC), 5-fluorocytosine (5-fC), and 5-carboxylcytosine (5-caC) intermediates during the process. TETs require oxygen and α-ketoglutarate (αKG) as reaction substrates. Created with Biorender.com.

Candidate Homo sapiens genes, from OCR of the figure and alias matching: TDG, TET1, TET2, TET3
